Variant codes:

A.123 – full Ribose utilization operon and Ribose 5-phosphate isomerase:
RbsK + RbsABCD transporter set + RbsR + RpiA, RpiB (or any one of them);

A.12 - RbsK + RpiA, RpiB (or any one of them) + any transporter set;

A.1 – RbsK + RpiA, RpiB (or any one of them) and some transport, as in Staphylococcus;

B – RbsK + RpiA, RpiB (or any one of them)

C - just Ribokinase (EC 2.7.1.15) - RbsK;

===========================================
From ref.2:

It is not surprising that allose and ribose transport systems are functionally redundant because D-ribose exists primarily as a pyranose form (80%) in solution, which is presumably responsible for interacting with the periplasmic binding protein and also with the membrane components. This configuration of D-ribose is structurally analogous to that of D-allose.
Moreover, D-ribose can still be utilized when both the ribose and allose systems are absent, suggesting that other structurally related permeases provide the remaining activity of low-affinity transport.

========REFERENCES:==========

1. Poulsen TS, Chang YY, Hove-Jensen B. D-Allose catabolism of Escherichia coli: involvement of alsI and regulation of als regulon expression by allose and ribose.J Bacteriol. 1999 Nov;181(22):7126-30. PMID: 10559180

2. Kim C, Song S, Park C. The D-allose operon of Escherichia coli K-12.
J Bacteriol. 1997 Dec;179(24):7631-7. PMID: 9401019




ScenarioInput CompoundsOutput CompoundsPaint on MapStatus in 240292.3



Pentose phosphate pathway (link to KEGG)

Literature:
D-Allose catabolism of Escherichia coli: involvement of alsI and regulation of als regulon expression by allose and ribose. Poulsen TS Journal of bacteriology 1999 Nov, PMID 10559180
The D-allose operon of Escherichia coli K-12. Kim C Journal of bacteriology 1997 Dec, PMID 9401019

These are the curators' notes on the SEED subsystem D-ribose utilization.